TRIM29 (tripartite motif containing 29)
Signalling relations curated in SPIKE. Organism: Homo sapiens.

- Interacts with: GCC1 (IP) [PMID 16189514, 16713569]; FXR2 (IP) [PMID 16189514, 16713569]; UBE2I (IP) [PMID 16189514, 16713569]; VIM (IP) [PMID 16189514]; MAD1L1 (IP) [PMID 16189514, 16713569]; FBF1 (Y2H) [PMID 16189514]; TSGA10 (IP) [PMID 16189514]; MYO15B (IP) [PMID 16189514]; JAKMIP2 (Y2H) [PMID 16189514, 17145710]; EGFR (Y2H) [PMID 17145710]; AXIN1 (IP) [PMID 19249679]; GOLGA2 (IP) [PMID 16189514]; CEP70 (Y2H) [PMID 16189514, 17145710]; MLH1 (IP) [PMID 16189514]; SMAD9 (IP) [PMID 15231748, 16189514]; LZTS2 (IP) [PMID 16189514, 16713569]; CRACR2A (Y2H) [PMID 16189514, 17145710]; TRIM29 (Y2H) [PMID 16189514]; TRIM29 (Y2H) [PMID 16189514]